Automatic matches of the figure's words to Homo sapiens gene names (unchecked): ATF1, BUB1B

Caption: The Hog1 SAPK pathway in Cryptococcus neoformans. Both the signaling proteins that regulate Hog1 and the downstream responses are shown. The polymorphism in Ssk2 that drives Hog1 activation in the absence of stress is indicated with a star. See text for details. Those proteins circled in red are required for C. neoformans virulence.
Paper: Stress-Activated Protein Kinases in Human Fungal Pathogens. Alison M. Day, et al. Front Cell Infect Microbiol. 2019;9:261. PMC6652806, F4
Pathway figure: The Hog1 SAPK pathway in Cryptococcus neoformans
